Pathway figure: Impact of Plant Phytochemicals on the Gut Microbiota of Humans for a Balanced Life
Paper: The Impact of Plant Phytochemicals on the Gut Microbiota of Humans for a Balanced Life. Sarusha Santhiravel, et al. Int J Mol Sci. 2022 Aug;23(15):8124. PMC9332059, F3

Caption: Simple illustration of the metabolic pathway of dietary phytochemicals in human body (self-generated).
